# pimeloyl-CoA dehydrogenase
EC 1.3.1.62
Class: Oxidoreductases > Acting on the CH-CH group of donors > With NAD+ or NADP+ as acceptor
Systematic name: pimeloyl-CoA:NAD+ oxidoreductase

Reaction:
pimeloyl-CoA + NAD+ = 6-carboxyhex-2-enoyl-CoA + NADH + H+

Reactions in KEGG:
Pimeloyl-CoA + NAD+ <=> 6-Carboxyhex-2-enoyl-CoA + NADH + H+ (R05311)

Substrates:
pimeloyl-CoA; NAD+

Products:
6-carboxyhex-2-enoyl-CoA; NADH; H+

Pathways:
Benzoate degradation (map00362)
Metabolic pathways (map01100)
Microbial metabolism in diverse environments (map01120)

Comment:
Involved in the benzoate degradation (anaerobic) pathway in bacteria.

Orthologs:
pimeloyl-CoA dehydrogenase large subunit (pimC, K04118)
pimeloyl-CoA dehydrogenase small subunit (pimD, K28556)

History:
EC 1.3.1.62 created 2000

References:
Gallus C and Schink B. Anaerobic degradation of pimelate by newly isolated denitrifying bacteria. Microbiology 140 ( Pt 2):409-16 (1994) PMID:8180704
